RPRM (reprimo, TP53 dependent G2 arrest mediator candidate)
Signalling relations curated in SPIKE. Organism: Homo sapiens.

Interacts with: SCG2 (IP) [PMID 17353931]; FBXW11 (Y2H) [PMID 17145710, 17353931]; CUL1 (Y2H) [PMID 17145710, 17353931]; MEN1 (Y2H) [PMID 17145710, 17353931]; CDK4 (Y2H) [PMID 17145710, 17353931]; STK32C (Y2H) [PMID 17145710, 17353931]